Reaction: 3-Hydroxy-3-(4-methylpent-3-en-1-yl)glutaryl-CoA <-> H2O + 3-(4-Methylpent-3-en-1-yl)-pent-2-enedioyl-CoA (SABIO-RK)